Regulon: T-box(Met) regulon
Species: Clostridium tetani E88
Database: RegPrecise 3
Biological process: Amino acid metabolism
Effector: Met-tRNA
Regulator family: RF00230
Regulog: T-box(Met) - Clostridiaceae
Regulator type: RNA regulatory element
Size: 1 genes in 1 operons
Method: comparative genomics reconstruction; positions are relative to the first gene's start codon

Regulated operons:
- metS. Element: AAAATGCAATGAAAG... at -318 (score 86.4). Genes: metS (CTC00243): Methionyl-tRNA synthetase (EC 6.1.1.10).
